NAD Metabolism (MetaCyc pathway class)

ModelSEED biochemistry holds 48 reactions in this class.

Broader classes: Cofactor, Prosthetic Group, Electron Carrier, and Vitamin Biosynthesis

Narrower classes: NAD Biosynthesis

Pathways whose reactions all fall in this class (18):
- L-tryptophan degradation to 2-amino-3-carboxymuconate semialdehyde (7 reactions)
- NAD biosynthesis from 2-amino-3-carboxymuconate semialdehyde (4 reactions)
- NAD biosynthesis III (from nicotinamide) (2 reactions)
- NAD de novo biosynthesis I (from aspartate) (6 reactions)
- NAD de novo biosynthesis II (from tryptophan) (11 reactions)
- NAD phosphorylation and dephosphorylation (3 reactions)
- NAD phosphorylation and transhydrogenation (2 reactions)
- NAD salvage pathway I (PNC VI cycle) (7 reactions)
- NAD salvage pathway II (PNC IV cycle) (4 reactions)
- NAD salvage pathway III (to nicotinamide riboside) (3 reactions)
- NAD salvage pathway IV (from nicotinamide riboside) (2 reactions)
- NAD salvage pathway V (PNC V cycle) (6 reactions)
- NAD/NADH phosphorylation and dephosphorylation (10 reactions)
- NAD/NADP-NADH/NADPH cytosolic interconversion (yeast) (6 reactions)
- NAD/NADP-NADH/NADPH mitochondrial interconversion (yeast) (8 reactions)
- pyridine nucleotide cycling (plants) (14 reactions)
- superpathway NAD/NADP-NADH/NADPH interconversion (yeast) (12 reactions)
- superpathway of NAD biosynthesis in eukaryotes (17 reactions)